# The G-Protein αβγ Complex (GPC) Family (TC 8.A.92)

Transporter Classification Database family. Class 8: Accessory Factors Involved in Transport; subclass 8.A: Auxiliary transport proteins.

The G-Protein αβγ Complex (GPC) Family

G-proteins, including either the α-subunit (Galpha) or the βγ-subunit complex (Gbetagamma), regulate a variety of channels (TC class 1) and transport systems (carriers and primary active transporters ;TC classes 2 and 3, respectively). For example, ACh enhances calcium channel, Cav1.2b currents via muscarinic M2 receptors that couple sequentially to Gbetagamma, PI3K, a novel PKC, and c-Src (Callaghan et al. 2004), and the calcium channel, Cav2 is regulated by G-proteins (Currie 2010; Zamponi and Currie 2013). Also, The G protein-coupled inwardly rectifying K+ channel, GIRK1/GIRK4, can be activated by receptors coupled to the Galpha(i) subunit (Hill and Peralta 2001). Moreover, neuronal G protein-coupled inwardly-rectifying potassium channels (GIRKs, Kir3.x) can be activated or inhibited by distinct classes of receptors (Galphai/o and Galphaq/11-coupled, respectively), providing dynamic regulation of neuronal excitability. Lei et al. 2003 used a mammalian heterologous expression system to address mechanisms of GIRK channel regulation by Galpha and Gbetagamma subunits. Like beta1- and beta2-containing Gbetagamma dimers, GIRK channels are also activated by G protein betagamma dimers containing beta3 and beta4 subunits, but are inhibited by beta5-containing Gbetagamma dimers and/or by Galpha proteins of the Galphaq/11 family. The properties of Gbeta5-mediated inhibition suggest that beta5-containing Gbetagamma dimers act as competitive antagonists of other activating Gbetagamma pairs on GIRK channels (Lei et al. 2003). G-protein-coupled receptors control Ca2+ entry and Ca2+-dependent events such as neurotransmitter and hormone release (McDavid and Currie 2006). Finally, Gαi2 activates the TRPC4 channel by direct binding, which then induces Ca2+ entry (Myeong et al. 2015), and the G protein betagamma subunit complex modulates ionotropic glycine receptors, GlyRs (Yevenes et al. 2006).

Beta3 regulates the formation of transport carriers at the trans golgi nextwork (TGN), and fission of transport carriers at the TGN is dependent on PLCbeta3, which is necessary to activate PKCeta and PKD in that Golgi compartment, via DAG production (Díaz Añel 2007).

Two Gbetagamma dimers of the Arabidopsis thaliana heterotrimeric G protein complex are differentially localized to the central and cortical tissues of the Arabidopsis roots. A null mutation in either the single beta (AGB1) or the two gamma (AGG1 and AGG2) subunits alters auxin transport (Mudgil et al. 2009).